4-(benzodioxan-5-yl)-1-(indan-2-yl)piperazine
Columbidae, Comparative Toxicogenomics Database, MeSH C079549

Interactions in context:
- 4-(benzodioxan-5-yl)-1-(indan-2-yl)piperazine binds to and affects the activity of HTR1A protein (PMID 9163561)
